Organism: Xanthomonas campestris pv. campestris (strain ATCC 33913 / DSM 3586 / NCPPB 528 / LMG 568 / P 25)

Sub-pathway: betaine aldehyde from choline (cytochrome c reductase route)
Step 1 of 1: Oxygen-dependent choline dehydrogenase, gene betA (XCC3404), UniProt Q8P5D7, EC 1.1.99.1, 1.2.1.8
  choline + A = betaine aldehyde + AH2 [RHEA:17433]
  betaine aldehyde + NAD(+) + H2O = glycine betaine + NADH + 2 H(+) [RHEA:15305]
  Cofactors: FAD
  Evidence for the pathway: by sequence model

Sub-pathway: betaine from betaine aldehyde
Step 1 of 1: Betaine aldehyde dehydrogenase, gene betB (XCC3403), UniProt Q8P5D8, EC 1.2.1.8
  betaine aldehyde + NAD(+) + H2O => glycine betaine + NADH + 2 H(+) [RHEA:15305]
  Cofactors: K(+)
  Function: Involved in the biosynthesis of the osmoprotectant glycine betaine. Catalyzes the irreversible oxidation of betaine aldehyde to the corresponding acid.
  Evidence for the pathway: by sequence model

Pathway: betaine biosynthesis via choline pathway (amine and polyamine biosynthesis) in Xanthomonas campestris pv. campestris (strain ATCC 33913 / DSM 3586 / NCPPB 528 / LMG 568 / P 25).
